Exosomes Secreted from Adipose-Derived Stem Cells Are a Potential Treatment Agent for Immune-Mediated Alopecia
Exosomes Secreted from Adipose-Derived Stem Cells Are a Potential Treatment Agent for Immune-Mediated Alopecia. Yanqiao Li, et al. J Immunol Res. 2022;2022:7471246. PMC8831060, F7

Schematic representation of the in vitro and in vivo function of ADSC-Exos. ADSC-Exos promoted DPC proliferation, migration, and inhibition of apoptosis and downregulated miR22 in vitro. In vivo, hair growth induction was initiated by accelerating hair cycle progression from telogen to anagen through the activation of the Wnt/β-catenin signaling pathway.
